killer cell lectin-like receptor subfamily A
KEGG ortholog K23459
Symbol: KLRA, LY49

[Pathways]
Malaria (map05144)

[Functional classification]
KEGG Orthology (KO) > Brite Hierarchies > Protein families: signaling and cellular processes > Lectins
Lectins > C-Type lectins > NK cell receptors

[Genes in model organisms]
Mus musculus (house mouse): Klra1, Klra10, Klra12, Klra2, Klra3, Klra4, Klra5, Klra6, Klra7, Klra8, Klra9, Klra17, Klra15, Klra16, Gm6590, Klra23, Klra20, Klra21, Klra22, Klra18, Klra19
Rattus norvegicus (rat): Ly49si3l1, 124459649, Klra22, Ly49i2, Klra5, Klra1, Klra2, Ly49s6, Ly49s7, Ly49i4, Ly49si1, Ly49si2, Ly49i3, Ly49si3, Ly49i7, Ly49i5, Klra17, Ly49s8, Ly49s5, Klra4, Ly49s5l1

[References]
Smith HR et al. Ly-49 multigene family expressed by IL-2-activated NK cells. J Immunol 153:1068-79 (1994) PMID:8027540
